# Naloxegol oxalate (USAN)
KEGG drug D10375
Also called: Movantik (TN); Moventig (TN)

Properties
* Formula: C34H53NO11. C2H2O4
* Exact mass: 741.3572
* Mol weight: 741.82

Efficacy
* Laxative, Opioid receptor antagonist

Targets
* OPRM1

Pathways of the targets
* Neuroactive ligand-receptor interaction (hsa04080)

Metabolism
* Enzyme: CYP3A

Class
* Analgesic
* DG01586  Opioid receptor antagonist
* Gastrointestinal agent
* DG01770  Laxative
* Metabolizing enzyme substrate
* DG01633  CYP3A/CYP3A4 substrate

Classification
* Anatomical Therapeutic Chemical (ATC) classification > A ALIMENTARY TRACT AND METABOLISM > A06 DRUGS FOR CONSTIPATION > A06A DRUGS FOR CONSTIPATION > A06AH Peripheral opioid receptor antagonists > A06AH03 Naloxegol
* USP drug classification > Gastrointestinal Agents > Anti-constipation Agents > Naloxegol
* Drug groups > Analgesic > DG01586  Opioid receptor antagonist > DG00078  Naloxegol
* Drug groups > Gastrointestinal agent > DG01770  Laxative > DG00078  Naloxegol
* Drug groups > Metabolizing enzyme substrate > DG01633  CYP3A/CYP3A4 substrate > DG00078  Naloxegol
* Target-based classification of drugs > G Protein-coupled receptors > Rhodopsin family > Opioid > OPRM1
* New drug approvals in the USA [br08319.html] > New molecular entities and new therapeutic biological products
* New drug approvals in Europe [br08329.html] > European public assessment reports (EPAR) authorised medicine
* New drug approvals in the USA, Europe and Japan [br08328.html] > Approval dates by FDA, EMA and PMDA
* Drug metabolizing enzymes and transporters [br08309.html] > Drug metabolizing enzymes

Comment
* Treatment of opioid-induced constipation
* ATC code: A06AH03
* Chemical structure group: DG00078
* Product (DG00078): D10375<US>

Cross-references
* CAS: 1354744-91-4
* PubChem: 172232468
